MNXR199777: reaction in the MetaNetX namespace

Reaction: diphosphate + tyrosyl-[PCPI domain within AprJ NRPS] + AMP = a holo-PCPI domain within [AprJ NRPS] + ATP + L-tyrosine
Mass and charge balanced.
EC numbers: 6.2.1.M39

The same reaction in each source database:
- MetaCyc RXN-23086: L-tyrosine + ATP + a holo-PCPI domain within [AprJ NRPS] => tyrosyl-[PCPI domain within AprJ NRPS] + AMP + diphosphate
